A lipid-related gene of Macaca mulatta (LIPID MAPS Proteome Database).

GO process: in utero embryonic development (IEA); transport (IEA)
GO component: extracellular vesicular exosome (IEA); intracellular (IEA)
Domains: Phosphatidylinositol transfer protein; START-like domain

Name of this entry: PITPNB, phosphatidylinositol transfer protein, beta (Macaca mulatta).